Regulation of kinase levels by other kinases and Cdc37
Cdc37 has distinct roles in protein kinase quality control that protect nascent chains from degradation and promote posttranslational maturation. Atin K. Mandal, et al. J Cell Biol. 2007 Jan 29;176(3):319-328. PMC1857360, F3

Regulation of kinase levels by other kinases and Cdc37. (A) Schematic of the pheromone-responsive mitogen-activated protein kinase pathway is shown at the left. Levels of Fus3 in wild-type (WT) cells (lane 1), ste11Δ cells (lane 2), and ste11Δ/cdc37S14A cells (lane 3) are shown at the right. (B) Schematic at left shows the PKC signaling pathway. Levels of the Slt2 mitogen-activated protein kinase in wild-type cells (lane 1), bck1Δ cells (lane 2), and bck1Δ/cdc37S14A cells (lane 3) are shown at the right. (A and B) Pgk1 levels are shown as a loading control. Vertical lines denote nonconsecutive lanes from the same gel and Western blots.

Automatic matches of the figure's words to Homo sapiens gene names (unchecked): PGK1
